Nitric Oxide
organism not stated, Comparative Toxicogenomics Database, MeSH D009569

Nitric Oxide results in decreased expression of protein:
- APP (PMID 16828233)
- EDN1 (PMID 7828305)

Nitric Oxide results in decreased activity of protein:
- CSF2 (PMID 8193360)
- KDM3A (PMID 23546878)

Nitric Oxide results in increased expression of:
- HMOX1 (PMID 9837857)
- MMP3 (PMID 24840287)

Nitric Oxide results in decreased secretion of protein:
- AVP (PMID 10679504)

Nitric Oxide results in increased expression of protein:
- EDN1 (PMID 11509453)

Nitric Oxide results in increased nitrosation of protein:
- GPC1 (PMID 14707133)

Interactions in context:
- ALDH2 protein results in increased abundance of Nitric Oxide (PMID 21523859)
- ALDH2 protein results in increased chemical synthesis of Nitric Oxide (PMID 16440063, 21536753)
- APP protein modified form promotes the reaction [[IL1B protein co-treated with TNF protein] results in increased chemical synthesis of Nitric Oxide] (PMID 15223066)
- APP protein modified form results in increased chemical synthesis of Nitric Oxide (PMID 15223066)
- Vitamin E inhibits the reaction [APP protein modified form promotes the reaction [[IL1B protein co-treated with TNF protein] results in increased chemical synthesis of Nitric Oxide]] (PMID 15223066)
- Vitamin E inhibits the reaction [APP protein modified form results in increased chemical synthesis of Nitric Oxide] (PMID 15223066)
- ATM protein affects the reaction [Nitric Oxide results in increased phosphorylation of TP53 protein] (PMID 15177039)
- BCL2L1 protein results in decreased activity of Nitric Oxide (PMID 14766175)
- BDNF protein results in decreased susceptibility to Nitric Oxide (PMID 9870933)
- CALR protein affects the reaction [TNF protein promotes the reaction [7,8-diacetoxy-4-methylcoumarin results in increased abundance of Nitric Oxide]] (PMID 20188080)
- Dithiothreitol inhibits the reaction [[NOS2 protein results in increased abundance of Nitric Oxide] inhibits the reaction [[TNF protein co-treated with Dactinomycin] results in increased activity of CASP3 protein]] (PMID 9706149)
- Nitric Oxide affects the reaction [[XDH protein co-treated with Xanthine] results in increased activity of and results in increased cleavage of CASP3 protein] (PMID 10073970)
- [NOS2 protein results in increased abundance of Nitric Oxide] inhibits the reaction [[TNF protein co-treated with Dactinomycin] results in increased activity of CASP3 protein] (PMID 9706149)
- [1H-(1,2,4)oxadiazolo(4,3-a)quinoxalin-1-one co-treated with Dithiothreitol] inhibits the reaction [[S-Nitroso-N-Acetylpenicillamine results in increased abundance of Nitric Oxide] inhibits the reaction [TNF protein results in increased activity of CASP8 protein]] (PMID 10792026)
- 1H-(1,2,4)oxadiazolo(4,3-a)quinoxalin-1-one inhibits the reaction [[S-Nitroso-N-Acetylpenicillamine results in increased abundance of Nitric Oxide] inhibits the reaction [TNF protein results in increased activity of CASP8 protein]] (PMID 10792026)
- [S-Nitroso-N-Acetylpenicillamine results in increased abundance of Nitric Oxide] inhibits the reaction [TNF protein results in increased activity of CASP8 protein] (PMID 10792026)
- CAT inhibits the reaction [Lipopolysaccharides affects the abundance of Nitric Oxide] (PMID 15612528)
- [IL3 protein co-treated with CSF1 protein co-treated with CSF2 protein] promotes the reaction [Lipopolysaccharides results in increased chemical synthesis of Nitric Oxide] (PMID 8193360)
- [IL3 protein co-treated with CSF1 protein] promotes the reaction [Lipopolysaccharides results in increased chemical synthesis of Nitric Oxide] (PMID 8193360)
- [IL3 protein co-treated with CSF2 protein] promotes the reaction [Lipopolysaccharides results in increased chemical synthesis of Nitric Oxide] (PMID 8193360)
- EDN1 protein promotes the reaction [EDNRB protein results in increased chemical synthesis of Nitric Oxide] (PMID 10976779)
- EDNRB protein affects the secretion of Nitric Oxide (PMID 11067800)
- EDNRB protein results in increased chemical synthesis of Nitric Oxide (PMID 10976779)
- FASL protein results in decreased abundance of Nitric Oxide (PMID 19761405)
- SORT1 protein affects the reaction [FASL protein results in decreased abundance of Nitric Oxide] (PMID 19761405)
- [6,8-dichloro-2,3-dihydro-3-hydroxymethyl-1,4-benzoxazine co-treated with FGF2 protein] results in increased abundance of Nitric Oxide (PMID 19539746)
- diphenyleneiodonium inhibits the reaction [[6,8-dichloro-2,3-dihydro-3-hydroxymethyl-1,4-benzoxazine co-treated with FGF2 protein] results in increased abundance of Nitric Oxide] (PMID 19539746)
- Nitric Oxide binds to and results in increased activity of [GUCY1A1 protein binds to GUCY1B1 protein] (PMID 19895661)
- Nitric Oxide binds to and results in increased activity of [GUCY1A2 protein binds to GUCY1B1 protein] (PMID 19895661)
- HMOX1 affects the secretion of Nitric Oxide (PMID 24365262)
- [Hesperidin affects the activity of HRH1 protein] which results in increased abundance of Nitric Oxide (PMID 19016407)
- sodium arsenite inhibits the reaction [[TNF protein co-treated with IFNB1 protein co-treated with IL1B protein] results in increased chemical synthesis of Nitric Oxide] (PMID 17224793)
- [TNF protein co-treated with IFNB1 protein co-treated with IL1B protein] results in increased chemical synthesis of Nitric Oxide (PMID 17224793)
- [1,1-bis(3'-indolyl)-1-(4-trifluoromethylphenyl)methane binds to and results in increased activity of PPARG protein] inhibits the reaction [manganese chloride promotes the reaction [[IFNG protein co-treated with TNF protein] results in increased chemical synthesis of Nitric Oxide]] (PMID 18041089)
- 1H-(1,2,4)oxadiazolo(4,3-a)quinoxalin-1-one inhibits the reaction [Manganese promotes the reaction [[IFNG protein co-treated with TNF protein] results in increased chemical synthesis of Nitric Oxide]] (PMID 18335517)
- [2-chloro-5-nitrobenzanilide binds to and results in decreased activity of PPARG protein] promotes the reaction [manganese chloride promotes the reaction [[IFNG protein co-treated with TNF protein] results in increased chemical synthesis of Nitric Oxide]] (PMID 18041089)
- Calcitriol inhibits the reaction [[IL1B protein co-treated with TNF protein co-treated with IFNG protein] results in increased secretion of Nitric Oxide] (PMID 11250657)
- [[IFNG protein co-treated with lipopolysaccharide, Escherichia coli O111 B4] results in increased expression of NOS2] which results in increased chemical synthesis of Nitric Oxide (PMID 16307444)
- [IFNG protein co-treated with TNF protein] inhibits the reaction [Lipopolysaccharides results in increased secretion of Nitric Oxide] (PMID 7534305)
- [IFNG protein co-treated with TNF protein] results in increased chemical synthesis of Nitric Oxide (PMID 18041089, 18335517)
- IFNG protein inhibits the reaction [Lipopolysaccharides results in increased secretion of Nitric Oxide] (PMID 7534305)
- IFNG protein results in increased chemical synthesis of Nitric Oxide (PMID 21189227)
- [IL1A protein co-treated with IFNG protein] results in increased chemical synthesis of Nitric Oxide (PMID 10205228)
- [IL1B protein co-treated with IFNG protein co-treated with TNF protein] results in increased abundance of Nitric Oxide (PMID 9758726)
- [IL1B protein co-treated with TNF protein co-treated with IFNG protein] results in increased secretion of Nitric Oxide (PMID 11250657)
- [Lipopolysaccharides co-treated with IFNG protein] results in increased abundance of Nitric Oxide (PMID 11161985)
- [Lipopolysaccharides co-treated with IFNG protein] results in increased chemical synthesis of Nitric Oxide (PMID 10205228)
- manganese chloride promotes the reaction [[IFNG protein co-treated with TNF protein] results in increased chemical synthesis of Nitric Oxide] (PMID 18041089)
- Manganese promotes the reaction [[IFNG protein co-treated with TNF protein] results in increased chemical synthesis of Nitric Oxide] (PMID 18335517)
- NFKBIA protein affects the reaction [Manganese promotes the reaction [[IFNG protein co-treated with TNF protein] results in increased chemical synthesis of Nitric Oxide]] (PMID 18335517)
- Pentoxifylline inhibits the reaction [[Lipopolysaccharides co-treated with IFNG protein] results in increased abundance of Nitric Oxide] (PMID 11161985)
- Resveratrol inhibits the reaction [IFNG protein results in increased chemical synthesis of Nitric Oxide] (PMID 21189227)
- Rolipram inhibits the reaction [[Lipopolysaccharides co-treated with IFNG protein] results in increased abundance of Nitric Oxide] (PMID 11161985)
- sauchinone inhibits the reaction [IFNG protein results in increased abundance of Nitric Oxide] (PMID 21167929)
- [TNF protein co-treated with IFNG protein] results in increased chemical synthesis of Nitric Oxide (PMID 10205228)
- Troglitazone promotes the reaction [[IL1A protein co-treated with IFNG protein] results in increased chemical synthesis of Nitric Oxide] (PMID 10205228)
- Troglitazone promotes the reaction [[Lipopolysaccharides co-treated with IFNG protein] results in increased chemical synthesis of Nitric Oxide] (PMID 10205228)
- Troglitazone promotes the reaction [[TNF protein co-treated with IFNG protein] results in increased chemical synthesis of Nitric Oxide] (PMID 10205228)
- IL1A protein results in increased chemical synthesis of Nitric Oxide (PMID 10205228)
- Troglitazone promotes the reaction [IL1A protein results in increased chemical synthesis of Nitric Oxide] (PMID 10205228)
- IL1B protein inhibits the reaction [Nitroprusside results in increased secretion of Nitric Oxide] (PMID 10691295)
- sauchinone inhibits the reaction [IL1B protein results in increased abundance of Nitric Oxide] (PMID 21167929)
- [S-Nitroso-N-Acetylpenicillamine results in increased abundance of Nitric Oxide] which affects the metabolism of JUN protein (PMID 10811113)
- KL protein results in increased abundance of Nitric Oxide (PMID 17709902)
- [KL protein results in increased abundance of Nitric Oxide] which results in increased expression of SOD2 (PMID 17709902)
- [2,2'-(hydroxynitrosohydrazono)bis-ethanamine results in increased abundance of Nitric Oxide] which results in decreased activity of MMP2 protein (PMID 11929863)
- [NOC 18 results in increased abundance of Nitric Oxide] inhibits the reaction [Resveratrol inhibits the reaction [Nitric Oxide results in increased expression of MMP3]] (PMID 24840287)
- Resveratrol inhibits the reaction [Nitric Oxide results in increased expression of MMP3] (PMID 24840287)
- NFE2L2 affects the secretion of Nitric Oxide (PMID 24365262)
- NFKBIA protein affects the reaction [Lipopolysaccharides results in increased chemical synthesis of Nitric Oxide] (PMID 15010209)
- NOS1 protein results in increased chemical synthesis of Nitric Oxide (PMID 10206825, 10956627)
- Manganese promotes the reaction [NOS2 protein results in increased chemical synthesis of Nitric Oxide] (PMID 15010209)
- [N-(3-(aminomethyl)benzyl)acetamidine results in decreased activity of NOS2 protein] inhibits the reaction [TNF protein promotes the reaction [7,8-diacetoxy-4-methylcoumarin results in increased abundance of Nitric Oxide]] (PMID 20188080)
- NOS2 mRNA results in increased chemical synthesis of Nitric Oxide (PMID 23597450)
- NOS2 protein affects the susceptibility to Nitric Oxide (PMID 12612912)
- [NOS2 protein co-treated with sapropterin] results in increased abundance of Nitric Oxide (PMID 7756597)
- NOS2 protein results in increased abundance of Nitric Oxide (PMID 10620138, 11341651, 16927020)
- NOS2 protein results in increased chemical synthesis of Nitric Oxide (PMID 11713966, 12568917, 15010209)
- NOS3 protein polymorphism results in decreased chemical synthesis of Nitric Oxide (PMID 19320461)
- NOS3 protein results in increased abundance of Nitric Oxide (PMID 12677255, 22134029)
- NOS3 protein results in increased chemical synthesis of Nitric Oxide (PMID 10956627, 15956360, 16344378)
- [NOSTRIN protein results in decreased activity of NOS3 protein] which results in decreased chemical synthesis of Nitric Oxide (PMID 28235804)
- [Peroxynitrous Acid affects the activity of NOS3 protein] which results in decreased chemical synthesis of Nitric Oxide (PMID 11901190)
- [sapropterin deficiency affects the activity of NOS3 protein] which results in decreased susceptibility to Nitric Oxide (PMID 20610621)
- [SOD2 protein results in decreased expression of NOS3 protein] which results in increased abundance of Nitric Oxide (PMID 11929863)
- Superoxides affects the reaction [Nitric Oxide results in decreased activity of NOS3 protein] (PMID 12489993)
- OXT protein promotes the reaction [Nitric Oxide results in increased abundance of Cyclic GMP] (PMID 9874809)
- [Sildenafil Citrate results in decreased activity of PDE5A protein] which results in increased abundance of Nitric Oxide (PMID 18369062)
- Nitric Oxide results in increased nitrosation of and results in increased activity of RASD1 protein (PMID 16908409)
- SOD1 protein inhibits the reaction [Nitroprusside results in increased secretion of Nitric Oxide] (PMID 10691295)
- SOD2 protein results in decreased abundance of Nitric Oxide (PMID 11929863)
- SOD2 protein results in increased abundance of Nitric Oxide (PMID 12677255)
- [S-Nitroso-N-Acetylpenicillamine results in increased abundance of Nitric Oxide] inhibits the reaction [TNF protein promotes the reaction [TNFRSF1A protein binds to TRADD protein]] (PMID 10792026)
- [S-Nitroso-N-Acetylpenicillamine results in increased abundance of Nitric Oxide] inhibits the reaction [TNF protein results in increased abundance of Ceramides] (PMID 10792026)
- TNF protein inhibits the reaction [Lipopolysaccharides results in increased secretion of Nitric Oxide] (PMID 7534305)
- TNF protein promotes the reaction [4-methylumbelliferyl acetate results in increased abundance of Nitric Oxide] (PMID 20188080)
- TNF protein promotes the reaction [7,8-diacetoxy-4-methylcoumarin results in increased abundance of Nitric Oxide] (PMID 20188080)
- TNF protein promotes the reaction [Chromones results in increased abundance of Nitric Oxide] (PMID 20188080)
- TNF protein results in increased abundance of Nitric Oxide (PMID 20188080)
- 1,4-naphthoquinone promotes the reaction [[XDH protein results in increased reduction of Nitric Oxide] which results in increased chemical synthesis of Nitrous Oxide] (PMID 19301825)
- 2,6-dimethoxy-1,4-benzoquinone promotes the reaction [[XDH protein results in increased reduction of Nitric Oxide] which results in increased chemical synthesis of Nitrous Oxide] (PMID 19301825)
- 2,6-dimethyl-1,4-benzoquinone promotes the reaction [[XDH protein results in increased reduction of Nitric Oxide] which results in increased chemical synthesis of Nitrous Oxide] (PMID 19301825)
- 9,10-phenanthrenequinone promotes the reaction [[XDH protein results in increased reduction of Nitric Oxide] which results in increased chemical synthesis of Nitrous Oxide] (PMID 19301825)
- tetramethyl-1,4-benzoquinone promotes the reaction [[XDH protein results in increased reduction of Nitric Oxide] which results in increased chemical synthesis of Nitrous Oxide] (PMID 19301825)
- ubiquinone-O promotes the reaction [[XDH protein results in increased reduction of Nitric Oxide] which results in increased chemical synthesis of Nitrous Oxide] (PMID 19301825)
- Vitamin K 3 promotes the reaction [[XDH protein results in increased reduction of Nitric Oxide] which results in increased chemical synthesis of Nitrous Oxide] (PMID 19301825)
- XDH protein results in increased reduction of Nitric Oxide (PMID 19301825)
- [XDH protein results in increased reduction of Nitric Oxide] which results in increased chemical synthesis of Nitrous Oxide (PMID 19301825)

Effects on cell and tissue processes:
- N-acetylsphingosine inhibits the reaction [[S-Nitroso-N-Acetylpenicillamine results in increased abundance of Nitric Oxide] inhibits the reaction [TNF protein results in increased apoptotic DNA fragmentation]], in U937 Cells (PMID 10792026)
- [S-Nitroso-N-Acetylpenicillamine results in increased abundance of Nitric Oxide] inhibits the reaction [TNF protein results in increased apoptotic DNA fragmentation], in Human Umbilical Vein Endothelial Cells (PMID 9738946)
- [S-Nitroso-N-Acetylpenicillamine results in increased abundance of Nitric Oxide] inhibits the reaction [TNF protein results in increased apoptotic DNA fragmentation], in U937 Cells (PMID 10792026)
- [1,2-Dihydroxybenzene-3,5-Disulfonic Acid Disodium Salt results in decreased activity of Superoxides] inhibits the reaction [[[[IL1B protein co-treated with TNF protein co-treated with IFNG protein co-treated with Lipopolysaccharides] results in increased expression of NOS2 protein] which results in increased abundance of Nitric Oxide] which results in increased apoptotic process], in Megakaryocytes, Cell Line (PMID 10828028)
- [[IL1B protein co-treated with IFNG protein co-treated with TNF protein] results in increased abundance of Nitric Oxide] which results in increased apoptotic process, in Pulmonary Artery, Muscle, Smooth, Vascular, Cells, Cultured (PMID 9758726)
- [Morphine results in increased abundance of Nitric Oxide] which results in increased apoptotic process, in Macrophages (PMID 9469450)
- N-acetylsphingosine inhibits the reaction [[S-Nitroso-N-Acetylpenicillamine results in increased abundance of Nitric Oxide] inhibits the reaction [TNF protein results in increased apoptotic process]], in U937 Cells (PMID 10792026)
- Nitric Oxide affects apoptotic process, in Retina (PMID 9394492)
- Nitric Oxide affects the reaction [TNF protein results in increased apoptotic process], in Human Umbilical Vein Endothelial Cells (PMID 10073970)
- Nitric Oxide affects the reaction [[[XDH protein co-treated with Xanthine] results in increased abundance of Reactive Oxygen Species] which results in increased apoptotic process], in Human Umbilical Vein Endothelial Cells (PMID 10073970)
- Nitric Oxide results in increased apoptotic process, in T-Lymphocytes (PMID 9237665)
- Nitric Oxide results in increased apoptotic process, in Myeloid Cells (PMID 9237665)
- Nitric Oxide results in increased apoptotic process, in Neurons (PMID 9237665)
- Nitric Oxide results in increased apoptotic process, in Neurons, Cells, Cultured (PMID 9240406)
- [NOS2 protein results in increased abundance of Nitric Oxide] inhibits the reaction [[TNF protein co-treated with Dactinomycin] results in increased apoptotic process], in Hepatocytes, Cells, Cultured (PMID 9706149)
- [S-Nitroso-N-Acetylpenicillamine results in increased abundance of Nitric Oxide] inhibits the reaction [TNF protein results in increased apoptotic process], in Human Umbilical Vein Endothelial Cells (PMID 9738946)
- [S-Nitroso-N-Acetylpenicillamine results in increased abundance of Nitric Oxide] inhibits the reaction [TNF protein results in increased apoptotic process], in U937 Cells (PMID 10792026)
- THPO protein inhibits the reaction [[S-Nitrosoglutathione results in increased abundance of Nitric Oxide] which results in increased apoptotic process], in Megakaryocytes, Cell Line (PMID 10828028)
- Nitric Oxide results in decreased cell population proliferation (PMID 12546077)
- [[oxovanadium IV binds to Hydrazines] which binds to Nitric Oxide] which results in increased detoxification of nitrogen compound (PMID 19912066)
- Nitric Oxide inhibits the reaction [KDM3A protein results in decreased histone H3-K9 dimethylation] (PMID 23546878)
- Nitric Oxide results in decreased leukocyte chemotaxis, in Neutrophils (PMID 17138957)
- Nitric Oxide results in increased positive regulation of angiogenesis, in Blood Vessels (PMID 28235804)
- [1,3-dihydroxy-4,4,5,5-tetramethyl-2-(4-carboxyphenyl)tetrahydroimidazole binds to Nitric Oxide] which results in increased reactive nitrogen species metabolic process (PMID 15832817)
- [kaempferol binds to Nitric Oxide] which results in increased reactive nitrogen species metabolic process (PMID 15832817)
- [Quercetin binds to Nitric Oxide] which results in increased reactive nitrogen species metabolic process (PMID 15832817)
- [OXT protein promotes the reaction [Nitric Oxide results in increased abundance of Cyclic GMP]] which results in increased renal sodium excretion, in Urine (PMID 9874809)
- Nitric Oxide results in decreased renal sodium ion absorption, in Loop of Henle (PMID 25314136)
- Nitric Oxide inhibits the reaction [EDN1 protein results in increased vasoconstriction], in Cardiovascular System (PMID 7828305)
- Acetylcholine promotes the reaction [Nitric Oxide results in increased vasodilation], in Coronary Vessels (PMID 11129411)
- Calcium Channel Blockers promotes the reaction [Nitric Oxide results in increased vasodilation], in Blood Vessels (PMID 9313622)
- Calcium Channel Blockers promotes the reaction [Nitric Oxide results in increased vasodilation], in Muscle, Smooth, Vascular (PMID 9605596)
- Nitric Oxide affects vasodilation, in Blood Vessels (PMID 12546077)
- Nitric Oxide results in increased vasodilation, in Blood Vessels (PMID 9313622)
- Nitric Oxide results in increased vasodilation, in Muscle, Smooth, Vascular (PMID 9605596)
- Nitric Oxide results in increased vasodilation, in Coronary Vessels (PMID 11129411)
- [[Sildenafil Citrate results in decreased activity of PDE5A protein] which results in increased abundance of Nitric Oxide] which results in increased vasodilation (PMID 18369062)
